MNXR173339: alpha-Aminopropiononitrile aminohydrolase

Reaction: D-alanine (MNXM1105731) + NH4(+) (MNXM729302) = H(+) (MNXM1) + alpha-aminopropionitrile (MNXM5613) + 2 H2O (WATER)
Mass and charge balanced.
Compounds:
- D-alanine (MNXM1105731; chebi:57416), C3H7NO2, charge 0, SMILES C[C@@H]([NH3+])C(=O)[O-]
- NH4(+) (MNXM729302; chebi:28938), H4N, charge 1, SMILES [H][N+]([H])([H])[H]
- H(+) (MNXM1; mnx:PROTON), H, charge 1, SMILES [H+]
- alpha-aminopropionitrile (MNXM5613; chebi:27959), C3H6N2, charge 0, SMILES CC(N)C#N
- H2O (WATER; mnx:WATER), H2O, charge 0, SMILES [H]O[H]
EC numbers: 3.5.5.1 (nitrilase)

The same reaction in each source database:
- ModelSEED rxn15410 (alpha-Aminopropiononitrile aminohydrolase; R03542): 2 H2O + H+ + alpha-Aminopropiononitrile = NH3 + D-Alanine
